ITGA4 (integrin, alpha 4 (antigen CD49D, alpha 4 subunit of VLA-4 receptor))
Signalling relations curated in SPIKE. Organism: Homo sapiens.

- Member of: Integrin, alpha/beta1 (complex); Integrins, alpha (family)
- Upstream: MYC inhibits (-) ITGA4 by transcription regulation. MYC putative target genes [Zeller 2006, PMID 17093053]
- Upstream: ZBTB16 regulates (effect not stated) ITGA4 by transcription regulation [Quaranta 2006, PMID 16158049]
- Interacts with: ITGA4 [PMID 14681217]; ITGA4 [PMID 14681217]; ITGB7 (Y2H) [PMID 17145710]; ITGB1 (Y2H) [PMID 14681217, 17145710]